Cimaterol (USAN/INN)
KEGG drug D03502

Properties
Formula: C12H17N3O
Exact mass: 219.1372
Mol weight: 219.2829

Efficacy
Repartitioning agent

Targets
ADRB1;
ADRB2;
ADRB3

Pathways of the targets
Calcium signaling pathway
Neuroactive ligand-receptor interaction
Adrenergic signaling in cardiomyocytes
Salivary secretion

Interactions
Drug interaction

Class
Cardiovascular agent
DG01456  Adrenergic receptor agonist
DG01455  beta-Adrenergic receptor agonist
DG01451  beta1-Adrenergic receptor agonist
DG01452  beta2-Adrenergic receptor agonist
DG01453  beta3-Adrenergic receptor agonist

Classification
Target-based classification of drugs > G Protein-coupled receptors > Rhodopsin family > Adrenaline > beta1-adrenergic receptor > Cimaterol
Target-based classification of drugs > G Protein-coupled receptors > Rhodopsin family > Adrenaline > beta2-adrenergic receptor > Cimaterol
Target-based classification of drugs > G Protein-coupled receptors > Rhodopsin family > Adrenaline > beta3-adrenergic receptor > Cimaterol

Cross-references
CAS:
54239-37-1
PubChem:
ChEMBL:
LigandBox:
NIKKAJI:
